mmu-miR-761
Mus musculus, miRTarBase

Content: experimentally tested microRNA to target interactions; genes are those of the organism named

Repressed targets with strong evidence (1):
- Nanos2 (nanos C2HC-type zinc finger 2): Luciferase reporter assay, Western blotting, qRT-PCR (site GTGGAGGAGGGGTGTCTGCTGC); PMID 35426065

Weak evidence from HITS-CLIP, PMID 19536157 (1):
Pon2

Weak evidence from HITS-CLIP, PMID 21258322 (9):
- Homez (homeodomain leucine zipper-encoding gene)
- Vash1 (vasohibin 1)
- Cd59a (CD59a antigen)
- Csnk1e (casein kinase 1, epsilon)
- Msrb3 (methionine sulfoxide reductase B3)
- Golga2 (golgin A2)
- 4921536K21Rik (RIKEN cDNA 4921536K21 gene)
- Ccl9 (C-C motif chemokine ligand 9)
- Otop1 (otopetrin 1)

Weak evidence from HITS-CLIP, PMID 23142080 (2):
- Sdf2l1 (stromal cell-derived factor 2-like 1)
- Pkn3 (protein kinase N3)

Weak evidence from HITS-CLIP, PMID 23597149 (3):
- Itgav (integrin alpha V)
- Klc1 (kinesin light chain 1)
- Ncan (neurocan)

Weak evidence from HITS-CLIP, PMID 25083871 (2):
- Fbxl14 (F-box and leucine-rich repeat protein 14)
- Scrt2 (scratch family zinc finger 2)
